EC 7.1.1.9: cytochrome-c oxidase (BRENDA) (part 1 of 16)
MetaCyc pathways: Fe(II) oxidation; NADPH to cytochrome c oxidase via plastocyanin; aerobic respiration I (cytochrome c); aerobic respiration II (cytochrome c) (yeast); arsenite to oxygen electron transfer; arsenite to oxygen electron transfer (via azurin); succinate to chytochrome c oxidase via cytochrome c6; succinate to cytochrome c oxidase via plastocyanin

Protein:
- Bacillus cereus, Bacillus sp. PS3, Bacillus subtilis, Cereibacter sphaeroides, Paracoccus denitrificans, Thermus thermophilus, Bacteria, eukaryota, Mammalia, Dictyostelium discoideum, Bos taurus, Nitrobacter winogradskyi, no activity in Escherichia coli, Rhodobacter capsulatus, Starkeya novella, Rattus norvegicus, Neurospora crassa, Homo sapiens, Saccharomyces cerevisiae, Leptolyngbya foveolarum, Acidithiobacillus ferrooxidans, Saccharopolyspora erythraea, Leptolyngbya boryana, Synechococcus elongatus PCC 7942 = FACHB-805, Synechocystis sp., Trichormus variabilis, Nitrosomonas europaea, Geobacillus stearothermophilus, Sus scrofa, Cervidae, Gallus gallus, Martes foina, Cytobacillus firmus, Bacillus subtilis W23, Squalus acanthias, Ipomoea batatas, Rhodopseudomonas palustris, Micrococcus luteus, Magnetospirillum magnetotacticum, Crithidia fasciculata, Carcharhinus limbatus, Sphyrna lewini, Helicobacter pylori, Pseudomonas stutzeri, Mus musculus, Synechocystis sp. PCC 6803, Methylobacillus flagellatus KT, Arabidopsis thaliana, Paracoccus versutus, Pseudomonas aeruginosa, Lycodes mucosus, Myoxocephalus octodecemspinosus, Myoxocephalus quadricornis, Zoarces americanus, Leishmania donovani, synthetic construct, Gobiocypris rarus, Macaca fascicularis, Saccharomyces cerevisiae BY4742, Acletoxenus formosus, Amiota albilabris, Amiota alboguttata, Amiota basdeni, Cacoxenus indagator, Drosophila yakuba, Gitona distigma, Leucophenga maculata, Paraleucophenga invicta, Phortica okadai, Phortica semivirgo, Phortica variegata, Stegana furta, Stegana mehadiae, Felis catus, Metapenaeus sp., Panulirus japonicus, Parapenaeus longirostris, Penaeus brevirostris, Penaeus japonicus, Penaeus monodon, Penaeus setiferus, Penaeus vannamei, Pleoticus muelleri, Solenocera agassizii, Beta vulgaris, Vitis vinifera, Drosophila melanogaster, Pseudomonas stutzeri ATCC 14405, Streptomyces lividans, Streptomyces lividans 1326, Pseudomonas stutzeri ZoBell / ATCC 14405, Desmonostoc muscorum, Aedes aegypti, Saccharomyces cerevisiae W303a [Poole 1983, Chan 1990, Capaldi 1990a, Capaldi 1990b, Brunori 1987a, Ludwig 1987, Naqui 1986, Capaldi 1983, Kadenbach 1981, Wikström 1981, Azzi 1980, Ludwig 1980, Malmström 1979, Wikström 1979, Caughey 1976, Nicholls 1974, Wharton 1973, Robinson 1990, Malmström 1990a, Cooper 1990, Han 1990, Íblad 1989, Häfele 1989, Kai 1989, Scott 1989a]
- further papers [Li 1989, Scott 1989b, Buse 1989, Yamanaka 1988, Peschek 1988, Numata 1989, Sarti 1989, De Vrij 1989, Häfele 1988, Naqui 1988, Holm 1987, Bombelka 1986, Fee 1986, Einarsdottir 1984, Einarsdottir 1985, Martin 1988, Muller 1988, Rich 1988, Yamazaki 1988, Yewey 1988, Brunori 1987b, Sinjorgo 1987a, De Vrij 1987, Sinjorgo 1987b, Li 1987]
- further papers [Hill 1986, De Vrij 1986, Hamamoto 1986, Kadenbach 1986, Capaldi 1986, Casey 1986, Yamazaki 1985, Bisson 1985, Baines 1984, Kitada 1984, Hon-nami 1984, De Vrij 1983, Sone 1982, Merle 1982, Gennis 1982, Yamanaka 1981, Yamanaka 1980, Wilson 1980, Fee 1980, Hon-nami 1980, Sone 1979, Rascati 1979, Höchli 1978, Maeshima 1978, King 1976]
- further papers [Steffens 1976, Mason 1973, Hill 1984, Saraste 1990, Malmström 1990b, Heinz 1994, Henning 1995, Tamegai 1994, Geier 1995, Schagger 1995, Lee 1995, Speijer 1996, Zhen 1998, Holm 1996, Qian 1997, Meunier 1998, Sharpe 1998, Fromwald 1999, Tsukita 1999, Zhen 1999, Verkhovsky 1999, Jasaitis 2001, Urbani 2001, Sheehan 2004, Jeannine Lincoln 2003]
- further papers [Kako 2004, Wang 2002, Lee 2002, Tomson 2003, Cooper 2003, Dua 2004, Kornblatt 2003, Vijayasarathy 2003, Paumann 2004, Lee 2005, Strom 2004, Takahashi 2002, Millar 2004, Song 2003, Fujiwara 1992, Yamanaka 1964, Wiertz 2006, Faxen 2006, Speers-Roesch 2005, Francia 2007, Seyfert 2006, Campian 2007, Palacios-Callender 2007, Crouch 2005, Mason 2006]
- further papers [Hargreaves 2007, Durham 2007, Yu 2008, Luque-Ortega 2007, Qin 2007, Vygodina 2007, Pilet 2007, Napoli 2007, Cooper 2008, Murray 2007, White 2007, Liu 2007, Pei 2007, Meissner 2007, Zuckerbraun 2007, Fontanesi 2008, Parihar 2008, Rigby 2007, Li 2007, Borutaite 2007, Wiertz 2007, Samavati 2008, Otranto 2008, Helling 2008, Jones 2008]

References:
[Poole 1983] Poole, R.K. Bacterial cytochrome oxidases. A structurally and functionally diverse group of electron-transfer proteins (1983), Biochim. Biophys. Acta, 726, 205-243.
[Chan 1990] Chan, S.I.; Li, P.M. Cytochrome c oxidase: understanding natures design of a proton pump (1990), Biochemistry, 29, 1-12.
[Capaldi 1990a] Capaldi, R.A. Structure and assembly of cytochrome c oxidase (1990), Arch. Biochem. Biophys., 280, 252-262.
[Capaldi 1990b] Capaldi, R.A. Structure and function of cytochrome c oxidase (1990), Annu. Rev. Biochem., 59, 569-596.
[Brunori 1987a] Brunori, M.; Antonini, G.; Malatesta, F.; Sarti, P.; Wilson, M.T. Cytochrome-c oxidase. Subunit structure and proton pumping (1987), Eur. J. Biochem., 169, 1-8.
[Ludwig 1987] Ludwig, B. Cytochrome c oxidase in prokaryotes (1987), FEMS Microbiol. Rev., 46, 41-56.
[Naqui 1986] Naqui, A.; Chance, B. Reactive oxygen intermediates in biochemistry (1986), Annu. Rev. Biochem., 55, 137-166.
[Capaldi 1983] Capaldi, R.A.; Malatesta, F.; Darley-Usmar, V.M. Structure of cytochrome c oxidase (1983), Biochim. Biophys. Acta, 726, 135-148.
[Kadenbach 1981] Kadenbach, B.; Merle, P. On the function of multiple subunits of cytochrome c oxidase from higher eukaryotes (1981), FEBS Lett., 135, 1-11.
[Wikström 1981] Wikström, M.; Krab, K.; Saraste, M. Proton-translocating cytochrome complexes (1981), Annu. Rev. Biochem., 50, 623-655.
[Azzi 1980] Azzi, A. Cytochrome c oxidase. Towards a clarification of its structure, interactions and mechanism (1980), Biochim. Biophys. Acta, 594, 231-252.
[Ludwig 1980] Ludwig, B. Heme aa3-type cytochrome c oxidases from bacteria (1980), Biochim. Biophys. Acta, 594, 177-189.
[Malmström 1979] Malmström, B.G. Cytochrome c oxidase. Structure and catalytic activity (1979), Biochim. Biophys. Acta, 549, 281-303.
[Wikström 1979] Wikström, M.; Krab, K. Proton-pumping cytochrome c oxidase (1979), Biochim. Biophys. Acta, 549, 177-222.
[Caughey 1976] Caughey, W.S.; Wallace, W.J.; Volpe, J.A.; Yoshikawa, S. Cytochrome c oxidase (1976), The Enzymes, 3rd Ed. (Boyer, P. D. , ed. ), 13, 299-344.
[Nicholls 1974] Nicholls, P.; Chance, B. Cytochrome c oxidase (1974), Mol. Mech. Oxygen Activ. (Hayaishi, O., ed.) Academic Press, New York, , 479-534.
[Wharton 1973] Wharton, D.C. Cytochrome oxidase (1973), Inorg. Biochem., 2, 955-987.
[Robinson 1990] Robinson, N.C.; Dale, M.P.; Talbert, L.H. Subunit analysis of bovine cytochrome c oxidase by reverse phase high performance liquid chromatography (1990), Arch. Biochem. Biophys., 281, 239-244.
[Malmström 1990a] Malmström, B.G. Cytochrome oxidase: some unsolved problems and controversial issues (1990), Arch. Biochem. Biophys., 280, 233-241.
[Cooper 1990] Cooper, C.E. The steady-state kinetics of cytochrome c oxidation by cytochrome oxidase (1990), Biochim. Biophys. Acta, 1017, 187-203.
[Han 1990] Han, S.; Ching, Y.C.; Rousseau, D.L. Primary intermediate in the reaction of oxygen with fully reduced cytochrome c oxidase (1990), Proc. Natl. Acad. Sci. USA, 87, 2491-2495.
[Íblad 1989] Íblad, M.; Selin, E.; Malmström, B.; Strid, L.; Aasa, R.; Malmström, B.G. Analytical characterization of cytochrome oxidase preparations with regard to metal and phospholipid contents, peptide composition and catalytic activity (1989), Biochim. Biophys. Acta, 975, 267-270.
[Häfele 1989] Häfele, U.; Scherer, S.; Böger, P. Cytochrome c oxidase of the cyanobacterium Phormidium foveolarum (1989), Z. Naturforsch. C, 44, 378-383.
[Kai 1989] Kai, M.; Yano, T.; Fukumori, Y.; Yamanaka, T. Cytochrome oxidase of an acidophilic iron-oxidizing bacterium, Thiobacillus ferrooxidans, functions at pH 3.5 (1989), Biochem. Biophys. Res. Commun., 160, 839-843.
[Scott 1989a] Scott, R.A. X-ray absorption spectroscopic investigations of cytochrome c oxidase structure and function (1989), Annu. Rev. Biophys. Biophys. Chem., 18, 137-158.
[Li 1989] Li, P.M.; Malmström, B.G.; Chan, S.I. The nature of CuA in cytochrome c oxidase (1989), FEBS Lett., 248, 210-211.
[Scott 1989b] Scott, R.I.; Poole, R.K.; Williams, H. The electron transport chain of Streptomyces erythreus: possible function of cytochrome aa3 and a novel green pigment (1989), Curr. Microbiol., 18, 297-302.
[Buse 1989] Buse, G.; Hensel, S.; Fee, J.A. Evidence for cytochrome oxidase subunit I and a cytochrome c subunit II fused protein in the cytochrome c1aa3 of Thermus thermophilus. How old is cytochrome oxidase? (1989), Eur. J. Biochem., 181, 261-268.
[Yamanaka 1988] Yamanaka, T.; Fukumori, Y. The nitrite oxidizing system of Nitrobacter winogradskyi (1988), FEMS Microbiol. Rev., 54, 259-270.
[Peschek 1988] Peschek, G.A.; Molitor, V.; Trnka, M.; Wastyn, M.; Erber, W. Characterization of cytochrome-c oxidase in isolated and purified plasma and thylakoid membranes from cyanobacteria (1988), Methods Enzymol., 167, 437-449.
[Numata 1989] Numata, M.; Yamazaki, T.; Fukumori, Y.; Yamanaka, T. Some properties of Nitrosomonas europaea cytochrome c oxidase (aa3-type) which lacks CuA (1989), J. Biochem., 105, 245-248.
[Sarti 1989] Sarti, P.; Antonini, G.; Malatesta, F.; Vallone, B.; Villaschi, S.; Brunori, M.; Hider, R.C.; Hamed, K. Reconstitution of cytochrome c oxidase in phospholipid vesicles containing polyvinylic polymers (1989), Biochem. J., 257, 783-787.
[De Vrij 1989] De Vrij, W.; Heyne, R.I.; Konings, W.N. Characterization and application of a thermostable primary transport system: cytochrome c oxidase from Bacillus stearothermophilus (1989), Eur. J. Biochem., 178, 763-770.
[Häfele 1988] Häfele, U.; Scherer, S.; Böger, P. Cytochrome aa3 from heterocysts of the cyanobacterium Anabaena variabilis: isolation and spectral characterization (1988), Biochim. Biophys. Acta, 934, 186-190.
[Naqui 1988] Naqui, A.; Powers, L.; Lundeen, M.; Constantinescu, A.; Chance, B. On the environment of zinc in beef heart cytochrome c oxidase: an x-ray absorption study (1988), J. Biol. Chem., 263, 12342-12345.
[Holm 1987] Holm, L.; Saraste, M.; Wikström, M. Structural models of the redox centres in cytochrome oxidase (1987), EMBO J., 6, 2819-2823.
[Bombelka 1986] Bombelka, E.; Richter, F.W.; Stroh, A.; Kadenbach, B. Analysis of the Cu, Fe, and Zn contents in cytochrome C oxidases from different species and tissues by proton-induced X-ray emission (PIXE) (1986), Biochem. Biophys. Res. Commun., 140, 1007-1014.
[Fee 1986] Fee, J.A.; Kuila, D.; Mather, M.W.; Yoshida, T. Respiratory proteins from extremely thermophilic, aerobic bacteria (1986), Biochim. Biophys. Acta, 853, 153-185.
[Einarsdottir 1984] Einarsdottir, O.; Caughey, W.S. Zinc is a constituent of bovine heart cytochrome c oxidase preparations (1984), Biochem. Biophys. Res. Commun., 124, 836-842.
[Einarsdottir 1985] Einarsdottir, O.; Caughey, W.S. Bovine heart cytochrome c oxidase preparations contain high affinity binding sites for magnesium as well as for zinc, copper, and heme iron (1985), Biochem. Biophys. Res. Commun., 129, 840-847.
[Martin 1988] Martin, C.T.; Scholes, C.P.; Chan, S.I. On the nature of cysteine coordination to CuA in cytochrome c oxidase (1988), J. Biol. Chem., 263, 8420-8429.
[Muller 1988] Muller, M.; Schläpfer, B.; Azzi, A. Preparation of a one-subunit cytochrome oxidase from Paracoccus denitrificans: spectral analysis and enzymatic activity (1988), Biochemistry, 27, 7546-7551.
[Rich 1988] Rich, P.R.; West, I.C.; Mitchell, P. The location of CuA in mammalian cytochrome c oxidase (1988), FEBS Lett., 233, 25-30.
[Yamazaki 1988] Yamazaki, T.; Fukumori, Y.; Yamanaka, T. Catalytic properties of cytochrome c oxidase purified from Nitrosomonas europaea (1988), J. Biochem., 103, 499-503.
[Yewey 1988] Yewey, G.L.; Caughey, W.S. Metals of bovine heart cytochrome c oxidase (1988), Ann. N. Y. Acad. Sci., 550, 22-32.
[Brunori 1987b] Brunori, M.; Antonini, G.; Malatesta, F.; Sarti, P.; Wilson, M.T. Structure and function of cytochrome oxidase: a second look (1987), Adv. Inorg. Biochem., 7, 93-154.
[Sinjorgo 1987a] Sinjorgo, K.M.C.; Durak, I.; Dekker, H.L.; Edel, C.M.; Hakvoort, T.B.M.; van Gelder, B.F.; Muijsers, A.O. Bovine cytochrome c oxidases, purified from heart, skeletal muscle, liver and kidney, differ in the small subunits but show the same reaction kinetics with cytochrome c (1987), Biochim. Biophys. Acta, 893, 251-258.
[De Vrij 1987] De Vrij, W.; Konings, W.N. Kinetic characterization of cytochrome c oxidase from Bacillus subtilis (1987), Eur. J. Biochem., 166, 581-587.
[Sinjorgo 1987b] Sinjorgo, K.M.C.; Hakvoort, T.B.M.; Durak, I.; Draijer, J.W.; Post, J.K.P.; Muijsers, A.O. Human cytochrome c oxidase isoenzymes from heart and skeletal muscle: purification and properties (1987), Biochim. Biophys. Acta, 850, 144-150.
[Li 1987] Li, M.P.; Gelles, J.; Chan, S.I.; Sullivan, R.J.; Scott, R.A. Extended X-ray absorption fine structure of copper in CuA-depleted, p-(hydroxymercuri)benzoate-modified, and native cytochrome c oxidase (1987), Biochemistry, 26, 2091-2095.
[Hill 1986] Hill, B.C.; Greenwood, C.; Nicholls, P. Intermediate steps in the reaction of cytochrome oxidase with molecular oxygen (1986), Biochim. Biophys. Acta, 853, 91-113.
[De Vrij 1986] De Vrij, W.; Poolman, B.; Konings, W.N.; Azzi, A. Purification, enzymatic properties, and reconstitution of cytochrome-c oxidase from Bacillus subtilis (1986), Methods Enzymol., 126, 159-173.
[Hamamoto 1986] Hamamoto, T.; Montal, M. Functional reconstitution of bacterial cytochrome oxidases in planar lipid bilayers (1986), Methods Enzymol., 126, 123-138.
[Kadenbach 1986] Kadenbach, B.; Stroh, A.; Ungibauer, M.; Kuhn-Nentwig, L.; Buge, U.; Jarausch, J. Isozymes of cytochrome-c oxidase: characterization and isolation from different tissues (1986), Methods Enzymol., 126, 32-45.
[Capaldi 1986] Capaldi, R.; Zhang, Y.Z. Structure of beef heart cytochrome-c oxidase obtained by combining studies of two-dimensional crystals with biochemical experiments (1986), Methods Enzymol., 126, 22-31.
[Casey 1986] Casey, R.P. Measurement of the H+ pumping activity of reconstituted cytochrome oxidase (1986), Methods Enzymol., 126, 13-21.
[Yamazaki 1985] Yamazaki, T.; Fukumori, Y.; Yamanaka, T. Cytochrome a1 of Nitrosomonas europaea resemble aa3-type cytochrome c oxidase in many respects (1985), Biochim. Biophys. Acta, 810, 174-183.
[Bisson 1985] Bisson, R.; Schiavo, G.; Papini, E. Cytochrome c oxidase from the slime mold Dictyostelium discoideum: purification and characterization (1985), Biochemistry, 24, 7845-7852.
[Baines 1984] Baines, B.; Hubbard, J.A.M.; Poole, R.K. Purification and partial characterization of two cytochrome oxidases (caa3 and o) from the thermophilic bacterium PS3 (1984), Biochim. Biophys. Acta, 766, 438-445.
[Kitada 1984] Kitada, M.; Krulwich, T.A. Purification and characterization of the cytochrome oxidase from alkalophilic Bacillus firmus RAB (1984), J. Bacteriol., 158, 963-966.
[Hon-nami 1984] Hon-nami, K.; Oshima, T. Purification and characterization of cytochrome c oxidase from Thermus thermophilus HB8 (1984), Biochemistry, 23, 454-460.
[De Vrij 1983] De Vrij, W.; Azzi, A.; Konings, W.N. Structural and functional properties of cytochrome c oxidase from Bacillus subtilis W23 (1983), Eur. J. Biochem., 131, 97-103.
[Sone 1982] Sone, N.; Yanagita, Y. A cytochrome aa3-type terminal oxidase of a thermophilic bacterium. Purification, properties and proton pumping (1982), Biochim. Biophys. Acta, 682, 216-226.
[Merle 1982] Merle, P.; Kadenbach, B. Kinetic and structural differences between cytochrome c oxidases from beef liver and heart (1982), Eur. J. Biochem., 125, 239-244.
[Gennis 1982] Gennis, R.B.; Casey, R.P.; Azzi, A.; Ludwig, B. Purification and characterization of the cytochrome c oxidase from Rhodopseudomonas sphaeroides (1982), Eur. J. Biochem., 125, 189-195.
[Yamanaka 1981] Yamanaka, T.; Kamita, Y.; Fukumori, Y. Molecular and enzymatic properties of cytochrome aa3-type terminal oxidase derived from Nitrobacter agilis (1981), J. Biochem., 89, 265-273.
[Yamanaka 1980] Yamanaka, T.; Fujii, K. Cytochrome a-type terminal oxidase derived from Thiobacillus novellus. Molecular and enzymatic properties (1980), Biochim. Biophys. Acta, 591, 53-62.
[Wilson 1980] Wilson, M.T.; Lalla-Maharajh, W.; Darley-Usmar, V.; Bonaventura, J.; Bonaventura, C.; Brunori, M. Structural and functional properties of cytochrome c oxidases isolated from sharks (1980), J. Biol. Chem., 255, 2722-2728.
[Fee 1980] Fee, J.A.; Choc, M.G.; Findling, K.L.; Lorence, R.; Yoshida, T. Properties of a copper-containing cytochrome c1aa3 complex: a terminal oxidase of the extreme thermophile Thermus thermophilus HB8 (1980), Proc. Natl. Acad. Sci. USA, 77, 147-151.
[Hon-nami 1980] Hon-nami, K.; Oshima, T. Cytochrome oxidase from an extreme thermophile. Thermus thermophilus HB8 (1980), Biochem. Biophys. Res. Commun., 92, 1023-1029.
[Sone 1979] Sone, N.; Ohyana, T.; Kagawa, Y. Thermostable single-band cytochrome oxidase (1979), FEBS Lett., 106, 39-42.
[Rascati 1979] Rascati, R.J.; Parsons, P. Purification and characterization of cytochrome c oxidase from rat liver mitochondria (1979), J. Biol. Chem., 254, 1586-1593.
[Höchli 1978] Höchli, L.; Hackenbrock, C.R. Cytochrome c oxidase from rat liver mitochondria: purification and characterization (1978), Biochemistry, 17, 3712-3719.
[Maeshima 1978] Maeshima, M.; Asahi, T. Purification and characterization of sweet potato cytochrome c oxidase (1978), Arch. Biochem. Biophys., 187, 423-430.
[King 1976] King, M.T.; Drews, G. Isolation and partial characterization of the cytochrome oxidase from Rhodopseudomonas palustris (1976), Eur. J. Biochem., 68, 5-12.
[Steffens 1976] Steffens, G.; Buse, G. Studies on cytochrome c oxidase. I. Purification and characterization of bovine myocardial enzyme and identification of peptide chains in the complex (1976), Hoppe-Seyler's Z. Physiol. Chem., 357, 1125-1137.
[Mason 1973] Mason, T.L.; Poyton, R.O.; Wharton, D.C.; Schatz, G. Cytochrome c oxidase from bakers yeast. I. Isolation and properties (1973), J. Biol. Chem., 248, 1346-1354.
[Hill 1984] Hill, B.C.; Greenwood, C. Kinetic evidence for the re-definition of electron transfer pathways from cytochrome c to O2 within cytochrome oxidase (1984), FEBS Lett., 166, 362-366.
[Saraste 1990] Saraste, M. Structural features of cytochrome oxidase (1990), Q. Rev. Biophys., 23, 331-366.
[Malmström 1990b] Malmström, B.G. Cytochrome c oxidase as a redox-linked proton pump (1990), Chem. Rev., 90, 1247-1260.
[Heinz 1994] Heinz, G.; Dose, K.; Nawroth, T. Purification of a cytochrome aa3 terminal oxidase from protoplast membrane vesicles of Micrococcus luteus (1994), FEMS Microbiol. Lett., 124, 173-178.
[Henning 1995] Henning, W.; Vo, L.; Albanese, J.; Hill, B.C. High-yield purification of cytochrome aa3 and cytochrome caa3 oxidases from Bacillus subtilis plasma membranes (1995), Biochem. J., 309, 279-283.
[Tamegai 1994] Tamegai, H.; Fukumori, Y. Purification, and some molecular and enzymic features of a novel ccb-type cytochrome c oxidase from a microaerobic denitrifier, Magnetospirillum magnetotacticum (1994), FEBS Lett., 347, 22-26.
[Geier 1995] Geier, B.M.; Schagger, H.; Ortwein, C.; Link, T.A.; Hagen, W.R.; Brandt, U.; Von Jagow, G. Kinetic properties and ligand binding of the eleven-subunit cytochrome-c oxidase from Saccharomyces cerevisiae isolated with a novel large-scale purification method (1995), Eur. J. Biochem., 227, 296-302.
[Schagger 1995] Schagger, H.; Noack, H.; Halangk, W.; Brandt, U.; von Jagow, G. Cytochrome-c oxidase in developing rat heart. Enzymic properties and amino-terminal sequences suggest identity of the fetal heart and the adult liver isoform (1995), Eur. J. Biochem., 230, 235-241.
[Lee 1995] Lee, J.Y.; Lee, S.J. Enzymic properties of cytochrome oxidase from bovine heart and rat tissues (1995), J. Biochem. Mol. Biol., 28, 254-260.
[Speijer 1996] Speijer, D.; Muijsers, A.O.; Dekker, H.; de Haan, A.; Breek, C.K.; Albracht, S.P.; Benne, R. Purification and characterization of cytochrome c oxidase from the insect trypanosomatid Crithidia fasciculata (1996), Mol. Biochem. Parasitol., 79, 47-59.
[Zhen 1998] Zhen, Y.; Qian, J.; Follmann, K.; Hayward, T.; Nilsson, T.; Dahn, M.; Hilmi, Y.; Hamer, A.G.; Hosler, J.P.; Ferguson-Miller, S. Overexpression and purification of cytochrome c oxidase from Rhodobacter sphaeroides (1998), Protein Expr. Purif., 13, 326-336.
[Holm 1996] Holm, D.E.; Godette, G.; Bonaventura, C.; Bonaventura, J.; Boatright, M.D.; Pearce, L.L.; Peterson, J. A carbon monoxide irreducible form of cytochrome c oxidase and other unusual properties of the "monomeric" shark enzyme (1996), Comp. Biochem. Physiol. B, 114, 345-352.
[Qian 1997] Qian, J.; Shi, W.; Pressler, M.; Hoganson, C.; Mills, D.; Babcock, G.T.; Ferguson-Miller, S. Aspartate-407 in Rhodobacter sphaeroides cytochrome c oxidase is not required for proton pumping or manganese binding (1997), Biochemistry, 36, 2539-2543.
[Meunier 1998] Meunier, B.; Rich, P.R. Quantitation and characterization of cytochrome c oxidase in complex systems (1998), Anal. Biochem., 260, 237-243.
[Sharpe 1998] Sharpe, M.A.; Cooper, C.E. Interaction of peroxynitrite with mitochondrial cytochrome oxidase. Catalytic production of nitric oxide and irreversible inhibition of enzyme activity (1998), J. Biol. Chem., 273, 30961-30972.
[Fromwald 1999] Fromwald, S.; Zoder, R.; Wastyn, M.; Lubben, M.; Peschek, G.A. Extended heme promiscuity in the cyanobacterial cytochrome c oxidase: characterization of native complexes containing hemes A, O, and D, respectively (1999), Arch. Biochem. Biophys., 367, 122-128.
[Tsukita 1999] Tsukita, S.; Koyanagi, S.; Nagata, K.; Koizuka, H.; Akashi, H.; Shimoyama, T.; Tamura, T.; Sone, N. Characterization of a cb-type cytochrome c oxidase from Helicobacter pylori (1999), J. Biochem., 125, 194-201.
[Zhen 1999] Zhen, Y.; Hoganson, C.W.; Babcock, G.T.; Ferguson-Miller, S. Definition of the interaction domain for cytochrome c on cytochrome c oxidase. I. Biochemical, spectral, and kinetic characterization of surface mutants in subunit ii of Rhodobacter sphaeroides cytochrome aa(3) (1999), J. Biol. Chem., 274, 38032-38041.
[Verkhovsky 1999] Verkhovsky, M.I.; Jasaitis, A.; Verkhovskaya, M.L.; Morgan, J.E.; Wikstrom, M. Proton translocation by cytochrome c oxidase (1999), Nature, 400, 480-483.
[Jasaitis 2001] Jasaitis, A.; Backgren, C.; Morgan, J.E.; Puustinen, A.; Verkhovsky, M.I.; Wikstroem, M. Electron and Proton Transfer in the Arginine-54-Methionine Mutant of Cytochrome c Oxidase from Paracoccus denitrificans (2001), Biochemistry, 40, 5269-5274.
[Urbani 2001] Urbani, A.; Gemeinhardt, S.; Warne, A.; Saraste, M. Properties of the detergent solubilised cytochrome c oxidase (cytochrome cbb(3)) purified from Pseudomonas stutzeri (2001), FEBS Lett., 508, 29-35.
[Sheehan 2004] Sheehan, T.E.; Kumar, P.A.; Hood, D.A. Tissue-specific regulation of cytochrome c oxidase subunit expression by thyroid hormone (2004), Am. J. Physiol., 286, E968-E974.
[Jeannine Lincoln 2003] Jeannine Lincoln, A.; Donat, N.; Palmer, G.; Prochaska, L.J. Site-specific antibodies against hydrophilic domains of subunit III of bovine heart cytochrome c oxidase affect enzyme function (2003), Arch. Biochem. Biophys., 416, 81-91.
[Kako 2004] Kako, K.; Takehara, A.; Arai, H.; Onodera, T.; Takahashi, Y.; Hanagata, H.; Ogra, Y.; Takagi, H.; Kodama, H.; Suzuki, K.T.; Munekata, E.; Fukamizu, A. A selective requirement for copper-dependent activation of cytochrome c oxidase by Cox17p (2004), Biochem. Biophys. Res. Commun., 324, 1379-1385.
[Wang 2002] Wang, K.; Geren, L.; Zhen, Y.; Ma, L.; Ferguson-Miller, S.; Durham, B.; Millett, F. Mutants of the CuA site in cytochrome c oxidase of Rhodobacter sphaeroides: II. Rapid kinetic analysis of electron transfer (2002), Biochemistry, 41, 2298-2304.
[Lee 2002] Lee, A.; Kirichenko, A.; Vygodina, T.; Siletsky, S.A.; Das, T.K.; Rousseau, D.L.; Gennis, R.; Konstantinov, A.A. Ca2+-binding site in Rhodobacter sphaeroides cytochrome c oxidase (2002), Biochemistry, 41, 8886-8898.
[Tomson 2003] Tomson, F.L.; Morgan, J.E.; Gu, G.; Barquera, B.; Vygodina, T.V.; Gennis, R.B. Substitutions for glutamate 101 in subunit II of cytochrome c oxidase from Rhodobacter sphaeroides result in blocking the proton-conducting K-channel (2003), Biochemistry, 42, 1711-1717.
[Cooper 2003] Cooper, C.E.; Davies, N.A.; Psychoulis, M.; Canevari, L.; Bates, T.E.; Dobbie, M.S.; Casley, C.S.; Sharpe, M.A. Nitric oxide and peroxynitrite cause irreversible increases in the K(m) for oxygen of mitochondrial cytochrome oxidase: in vitro and in vivo studies (2003), Biochim. Biophys. Acta, 1607, 27-34.
[Dua 2004] Dua, R.; Gill, K.D. Effect of aluminium phosphide exposure on kinetic properties of cytochrome oxidase and mitochondrial energy metabolism in rat brain (2004), Biochim. Biophys. Acta, 1674, 4-11.
[Kornblatt 2003] Kornblatt, J.A.; Hill, B.C.; Marden, M.C. The influence of temperature and osmolyte on the catalytic cycle of cytochrome c oxidase (2003), Eur. J. Biochem., 270, 253-260.
[Vijayasarathy 2003] Vijayasarathy, C.; Damle, S.; Prabu, S.K.; Otto, C.M.; Avadhani, N.G. Adaptive changes in the expression of nuclear and mitochondrial encoded subunits of cytochrome c oxidase and the catalytic activity during hypoxia (2003), Eur. J. Biochem., 270, 871-879.
[Paumann 2004] Paumann, M.; Feichtinger, M.; Bernroitner, M.; Goldfuhs, J.; Jakopitsch, C.; Furtmuller, P.G.; Regelsberger, G.; Peschek, G.A.; Obinger, C. Kinetics of interprotein electron transfer between cytochrome c6 and the soluble CuA domain of cyanobacterial cytochrome c oxidase (2004), FEBS Lett., 576, 101-106.
[Lee 2005] Lee, I.; Salomon, A.R.; Ficarro, S.; Mathes, I.; Lottspeich, F.; Grossman, L.; Hüttemann, M. cAMP-dependent tyrosine phosphorylation of subunit I inhibits cytochrome c oxidase activity (2005), J. Biol. Chem., 280, 6094-6110.
[Strom 2004] Strom, E.V.; Dinarieva, T.Y.; Netrusov, A.I. The cytochrome cbo from the obligate methylotroph Methylobacillus flagellatus KT is a cytochrome c oxidase (2004), Microbiology, 73, 124-128.
[Takahashi 2002] Takahashi, Y.; Kako, K.; Kashiwabara, S.; Takehara, A.; Inada, Y.; Arai, H.; Nakada, K.; Kodama, H.; Hayashi, J.; Baba, T.; Munekata, E. Mammalian copper chaperone Cox17p has an essential role in activation of cytochrome C oxidase and embryonic development (2002), Mol. Cell. Biol., 22, 7614-7621.
[Millar 2004] Millar, A.H.; Eubel, H.; Jansch, L.; Kruft, V.; Heazlewood, J.L.; Braun, H.P. Mitochondrial cytochrome c oxidase and succinate dehydrogenase complexes contain plant specific subunits (2004), Plant Mol. Biol., 56, 77-90.
[Song 2003] Song, A.X.; Li, L.Z.; Yu, T.; Chen, S.M.; Huang, Z.X. Role of tryptophan 121 in the soluble CuA domain of cytochrome c oxidase: structure and electron transfer studies (2003), Protein Eng., 16, 435-441.
[Fujiwara 1992] Fujiwara, T.; Fukumori, Y. A novel terminal oxidase, cytochrome baa3 purified from aerobically grown Pseudomonas aeruginosa: it shows a clear difference between resting state and pulsed state (1992), J. Biochem., 112, 290 - 298.
[Yamanaka 1964] Yamanaka, T.; Okunuki, K. Comparative biochemistry of cytochrome c (1964), J. Biol. Chem., 239, 1813-1817.
[Wiertz 2006] Wiertz, F.G.; de Vries, S. Low-temperature kinetic measurements of microsecond freeze-hyperquench (MHQ) cytochrome oxidase monitored by UV-visible spectroscopy with a newly designed cuvette (2006), Biochem. Soc. Trans., 34, 136-138.
[Faxen 2006] Faxen, K.; Salomonsson, L.; Adelroth, P.; Brzezinski, P. Inhibition of proton pumping by zinc ions during specific reaction steps in cytochrome c oxidase (2006), Biochim. Biophys. Acta, 1757, 388-394.
[Speers-Roesch 2005] Speers-Roesch, B.; Ballantyne, J.S. Activities of antioxidant enzymes and cytochrome c oxidase in liver of Arctic and temperate teleosts (2005), Comp. Biochem. Physiol. A, 140, 487-494.
[Francia 2007] Francia, F.; Giachini, L.; Boscherini, F.; Venturoli, G.; Capitanio, G.; Martino, P.L.; Papa, S. The inhibitory binding site(s) of Zn2+ in cytochrome c oxidase (2007), FEBS Lett., 581, 611-616.
[Seyfert 2006] Seyfert, M.; Mancini, R.A.; Hunt, M.C.; Tang, J.; Faustman, C.; Garcia, M. Color stability, reducing activity, and cytochrome c oxidase activity of five bovine muscles (2006), J. Agric. Food Chem., 54, 8919-8925.
[Campian 2007] Campian, J.L.; Gao, X.; Qian, M.; Eaton, J.W. Cytochrome C oxidase activity and oxygen tolerance (2007), J. Biol. Chem., 282, 12430-12438.
[Palacios-Callender 2007] Palacios-Callender, M.; Hollis, V.; Frakich, N.; Mateo, J.; Moncada, S. Cytochrome c oxidase maintains mitochondrial respiration during partial inhibition by nitric oxide (2007), J. Cell Sci., 120, 160-165.
[Crouch 2005] Crouch, P.J.; Blake, R.; Duce, J.A.; Ciccotosto, G.D.; Li, Q.X.; Barnham, K.J.; Curtain, C.C.; Cherny, R.A.; Cappai, R.; Dyrks, T.; Masters, C.L.; Trounce, I.A. Copper-dependent inhibition of human cytochrome c oxidase by a dimeric conformer of amyloid-beta1-42 (2005), J. Neurosci., 25, 672-679.
[Mason 2006] Mason, M.G.; Nicholls, P.; Wilson, M.T.; Cooper, C.E. Nitric oxide inhibition of respiration involves both competitive (heme) and noncompetitive (copper) binding to cytochrome c oxidase (2006), Proc. Natl. Acad. Sci. USA, 103, 708-713.
[Hargreaves 2007] Hargreaves, I.P.; Duncan, A.J.; Wu, L.; Agrawal, A.; Land, J.M.; Heales, S.J. Inhibition of mitochondrial complex IV leads to secondary loss complex II-III activity: implications for the pathogenesis and treatment of mitochondrial encephalomyopathies (2007), Mitochondrion, 7, 284-287.
[Durham 2007] Durham, S.E.; Samuels, D.C.; Cree, L.M.; Chinnery, P.F. Normal levels of wild-type mitochondrial DNA maintain cytochrome c oxidase activity for two pathogenic mitochondrial DNA mutations but not for m.3243A-->G (2007), Am. J. Hum. Genet., 81, 189-195.
[Yu 2008] Yu, Q.; Nguyen, T.; Ogbi, M.; Caldwell, R.W.; Johnson, J.A. Differential loss of cytochrome-c oxidase subunits in ischemia-reperfusion injury: exacerbation of COI subunit loss by PKC-epsilon inhibition (2008), Am. J. Physiol. Heart Circ. Physiol., 294, H2637-H2645.
[Luque-Ortega 2007] Luque-Ortega, J.R.; Rivas, L. Miltefosine (hexadecylphosphocholine) inhibits cytochrome c oxidase in Leishmania donovani promastigotes (2007), Antimicrob. Agents Chemother., 51, 1327-1332.
[Qin 2007] Qin, L.; Mills, D.A.; Hiser, C.; Murphree, A.; Garavito, R.M.; Ferguson-Miller, S.; Hosler, J. Crystallographic location and mutational analysis of Zn and Cd inhibitory sites and role of lipidic carboxylates in rescuing proton path mutants in cytochrome c oxidase (2007), Biochemistry, 46, 6239-6248.
[Vygodina 2007] Vygodina, T.V.; Konstantinov, A.A. Peroxidase activity of mitochondrial cytochrome c oxidase (2007), Biochemistry (Moscow), 72, 1056-1064.
[Pilet 2007] Pilet, E.; Nitschke, W.; Liebl, U.; Vos, M.H. Accommodation of NO in the active site of mammalian and bacterial cytochrome c oxidase aa3 (2007), Biochim. Biophys. Acta, 1767, 387-392.
[Napoli 2007] Napoli, E.; Morin, D.; Bernhardt, R.; Buckpitt, A.; Cortopassi, G. Hemin rescues adrenodoxin, heme a and cytochrome oxidase activity in frataxin-deficient oligodendroglioma cells (2007), Biochim. Biophys. Acta, 1772, 773-780.
[Cooper 2008] Cooper, C.E.; Mason, M.G.; Nicholls, P. A dynamic model of nitric oxide inhibition of mitochondrial cytochrome c oxidase (2008), Biochim. Biophys. Acta, 1777, 867-876.
[Murray 2007] Murray, J.; Schilling, B.; Row, R.H.; Yoo, C.B.; Gibson, B.W.; Marusich, M.F.; Capaldi, R.A. Small-scale immunopurification of cytochrome c oxidase for a high-throughput multiplexing analysis of enzyme activity and amount (2007), Biotechnol. Appl. Biochem., 48, 167-178.
[White 2007] White, K.N.; Sen, I.; Szundi, I.; Landaverry, Y.R.; Bria, L.E.; Konopelski, J.P.; Olmstead, M.M.; Einarsdottir, O. Synthesis and structural characterization of cross-linked histidine-phenol Cu(ii) complexes as cytochrome c oxidase active site models (2007), Chem. Commun. (Camb. ), 21, 3252-3254.
[Liu 2007] Liu, J.G.; Naruta, Y.; Tani, F. Synthetic models of the active site of cytochrome C oxidase: influence of tridentate or tetradentate copper chelates bearing a His--Tyr linkage mimic on dioxygen adduct formation by heme/Cu complexes (2007), Chemistry, 13, 6365-6378.
[Pei 2007] Pei, D.S.; Sun, Y.H.; Chen, S.P.; Wang, Y.P.; Zhu, Z.Y. Cloning and characterization of cytochrome c oxidase subunit I (COXI) in Gobiocypris rarus (2007), DNA Seq., 18, 1-8.
[Meissner 2007] Meissner, W.; Guigoni, C.; Cirilli, L.; Garret, M.; Bioulac, B.H.; Gross, C.E.; Bezard, E.; Benazzouz, A. Impact of chronic subthalamic high-frequency stimulation on metabolic basal ganglia activity: a 2-deoxyglucose uptake and cytochrome oxidase mRNA study in a macaque model of Parkinsons disease (2007), Eur. J. Neurosci., 25, 1492-1500.
[Zuckerbraun 2007] Zuckerbraun, B.S.; Chin, B.Y.; Bilban, M.; dAvila, J.C.; Rao, J.; Billiar, T.R.; Otterbein, L.E. Carbon monoxide signals via inhibition of cytochrome c oxidase and generation of mitochondrial reactive oxygen species (2007), FASEB J., 21, 1099-1106.
[Fontanesi 2008] Fontanesi, F.; Jin, C.; Tzagoloff, A.; Barrientos, A. Transcriptional activators HAP/NF-Y rescue a cytochrome c oxidase defect in yeast and human cells (2008), Hum. Mol. Genet., 17, 775-788.
[Parihar 2008] Parihar, A.; Vaccaro, P.; Ghafourifar, P. Nitric oxide irreversibly inhibits cytochrome oxidase at low oxygen concentrations: evidence for inverse oxygen concentration-dependent peroxynitrite formation (2008), IUBMB Life, 60, 64-67.
[Rigby 2007] Rigby, K.; Zhang, L.; Cobine, P.A.; George, G.N.; Winge, D.R. characterization of the cytochrome c oxidase assembly factor Cox19 of Saccharomyces cerevisiae (2007), J. Biol. Chem., 282, 10233-10242.
[Li 2007] Li, Y.; DAurelio, M.; Deng, J.H.; Park, J.S.; Manfredi, G.; Hu, P.; Lu, J.; Bai, Y. An assembled complex IV maintains the stability and activity of complex I in mammalian mitochondria (2007), J. Biol. Chem., 282, 17557-17562.
[Borutaite 2007] Borutaite, V.; Brown, G.C. Mitochondrial regulation of caspase activation by cytochrome oxidase and tetramethylphenylenediamine via cytosolic cytochrome c redox state (2007), J. Biol. Chem., 282, 31124-31130.
[Wiertz 2007] Wiertz, F.G.; Richter, O.M.; Ludwig, B.; de Vries, S. Kinetic resolution of a tryptophan-radical intermediate in the reaction cycle of Paracoccus denitrificans cytochrome c oxidase (2007), J. Biol. Chem., 282, 31580-31591.
[Samavati 2008] Samavati, L.; Lee, I.; Mathes, I.; Lottspeich, F.; Huettemann, M. Tumor necrosis factor alpha inhibits oxidative phosphorylation through tyrosine phosphorylation at subunit I of cytochrome c oxidase (2008), J. Biol. Chem., 283, 21134-21144.
[Otranto 2008] Otranto, D.; Stevens, J.R.; Testini, G.; Cantacessi, C.; Maca, J. Molecular characterization and phylogenesis of Steganinae (Diptera, Drosophilidae) inferred by the mitochondrial cytochrome c oxidase subunit 1 (2008), Med. Vet. Entomol., 22, 37-47.
[Helling 2008] Helling, S.; Vogt, S.; Rhiel, A.; Ramzan, R.; Wen, L.; Marcus, K.; Kadenbach, B. Phosphorylation and kinetics of mammalian cytochrome c oxidase (2008), Mol. Cell. Proteomics, 7, 1714-1724.
[Jones 2008] Jones, F.S.; Jing, J.; Stonehouse, A.H.; Stevens, A.; Edelman, G.M. Caffeine stimulates cytochrome oxidase expression and activity in the striatum in a sexually dimorphic manner (2008), Mol. Pharmacol., 74, 673-684.